Organism: Mus musculus

Receptors in cell-cell communication lists:
- Lifr (Leukemia inhibitory factor receptor): listed by LIANA mouse consensus

Ligand: Slc6a8
Protein name: Sodium- and chloride-dependent creatine transporter 1